Organism: Klebsiella aerogenes (Enterobacter aerogenes)

Sub-pathway: indole and pyruvate from L-tryptophan
Step 1 of 1: Tryptophanase, gene tnaA, UniProt Q59342, EC 4.1.99.1
  L-tryptophan + H2O = indole + pyruvate + NH4(+) [RHEA:19553]
  Cofactors: pyridoxal 5'-phosphate

Pathway: L-tryptophan degradation via pyruvate pathway (amino-acid degradation) in Klebsiella aerogenes (Enterobacter aerogenes).
